Type: protein
Organism: Homo sapiens

Targets:
[this protein] down-regulates Demyelination (phenotype) (indirect). PMID 32454942
[this protein] down-regulates ROS (stimulus) (indirect). PMID 32454942
[this protein] up-regulates TRADD by binding. PMID 14585074

Regulator: TNFRSF21
Identifier: O75509
Protein name: Tumor necrosis factor receptor superfamily member 21